uncharacterized protein
KEGG ortholog K07018

[Functional classification]
  KEGG Orthology (KO) > Not Included in Pathway or Brite > Poorly characterized > Function unknown

[Genes in model organisms]
  Arabidopsis thaliana (thale cress): AT5G19630
  Oryza sativa japonica (Japanese rice): 4330526
  Pseudomonas aeruginosa PAO1: PA4440

[Cross-references]
  COG: COG2945
